C5a-C6a:N1a+*-*+O6a:C1b+O5a-C1b+O6a; C5a-C6a:N1a+*-*+O6a:C1b+O5a-C1b+O6a; C5a-C6a:N1a+*-*+O6a:C1b+O5a-C1b+O6a; C5a-C6a:N1a+*-*+O6a:C1b+O5a-C1b+O6a; C5a-C6a:N1a+*-*+O6a:C1b+O5a-C1b+O6a; C5a-C6a:N1a+*-*+O6a:C1b+O5a-C1b+O6a; C5a-C6a:N1b+*-*+O6a:C1b+O5a-C1b+O6a; Z-Z:*-*:N1y-N1y
KEGG reaction class RC01616 (atom-type changes at the reaction centre, the different atoms and the matched atoms)

[Substrate-product pairs]
- Cobyrinate / Cobinamide

[Reactions]
- Cobyrinate + 1-Aminopropan-2-ol + 6 Ammonia <=> Cobinamide + 7 H2O (R04975)
